Pathway: protoporphyrin-IX biosynthesis
Organism: Synechococcus sp. (strain RCC307)

Class: Porphyrin-containing compound metabolism

Sub-pathway: 5-aminolevulinate from L-glutamyl-tRNA(Glu)
Step 1 of 2: Glutamyl-tRNA reductase, gene hemA (SynRCC307_1254), UniProt A5GTE8, EC 1.2.1.70
  (S)-4-amino-5-oxopentanoate + tRNA(Glu) + NADP(+) = L-glutamyl-tRNA(Glu) + NADPH + H(+) [RHEA:12344]
  Evidence for the pathway: by sequence model
Step 2 of 2: Glutamate-1-semialdehyde 2,1-aminomutase, gene hemL (SynRCC307_1648), UniProt A5GUJ2, EC 5.4.3.8
  (S)-4-amino-5-oxopentanoate = 5-aminolevulinate [RHEA:14265]
  Cofactors: pyridoxal 5'-phosphate
  Location: Cytoplasm
  Evidence for the pathway: by sequence model

Sub-pathway: coproporphyrinogen-III from 5-aminolevulinate
Step 2 of 4: Porphobilinogen deaminase, gene hemC (SynRCC307_0896), UniProt A5GSE0, EC 2.5.1.61
  4 porphobilinogen + H2O = hydroxymethylbilane + 4 NH4(+) [RHEA:13185]
  Cofactors: dipyrromethane
  Evidence for the pathway: by sequence model
Step 4 of 4: Uroporphyrinogen decarboxylase, gene hemE (SynRCC307_0919), UniProt A5GSG3, EC 4.1.1.37
  uroporphyrinogen III + 4 H(+) = coproporphyrinogen III + 4 CO2 [RHEA:19865]
  Location: Cytoplasm
  Function: Catalyzes the decarboxylation of four acetate groups of uroporphyrinogen-III to yield coproporphyrinogen-III.
  Evidence for the pathway: by sequence model
